Reactions and enzymes of one metabolic pathway
- hydroxyethylthiazole kinase (EC 2.7.1.50) [Saccharomyces cerevisiae S288C THI6; Escherichia coli K-12 thiM; Arabidopsis thaliana THIM; Bacillus subtilis subsp. subtilis str. 168 thiM]: ATP + 4-methyl-5-(2-hydroxyethyl)thiazole = ADP + 4-methyl-5-(2-phosphooxyethyl)thiazole
   note: natural substrates
   ids: KEGG R04448; MetaCyc THIAZOLSYN3-RXN; BRENDA BR47785
- thiamine phosphate synthase (EC 2.5.1.3) [Saccharomyces cerevisiae S288C THI6; Escherichia coli K-12 thiE; Arabidopsis thaliana TH1; Bacillus subtilis subsp. subtilis str. 168 thiE]: 4-amino-2-methyl-5-(diphosphooxymethyl)pyrimidine + 4-methyl-5-(2-phosphooxyethyl)thiazole = diphosphate + thiamine phosphate
   note: natural substrates
   ids: KEGG R03223; MetaCyc THI-P-SYN-RXN; SABIO-RK 3049; BRENDA BR51526
- thymidine kinase (EC 2.7.1.21) [Homo sapiens TK1, TK2; Mus musculus Tk1, Tk2; Escherichia coli K-12 tdk; Arabidopsis thaliana TK1A, TK1B; Bacillus subtilis subsp. subtilis str. 168 tdk]; T2-induced deoxynucleotide kinase (EC 2.7.4.12); (deoxy)nucleoside-phosphate kinase (EC 2.7.4.13); thiamine-phosphate kinase (EC 2.7.4.16) [Escherichia coli K-12 thiL; Bacillus subtilis subsp. subtilis str. 168 thiL]; adenylate kinase (EC 2.7.4.3) [Homo sapiens AK1, AK2, AK5, AK6, AK7, AK8; Mus musculus Ak1, Ak2, Ak5, Ak6, Ak7, Ak8; Saccharomyces cerevisiae S288C ADK1, FAP7; Escherichia coli K-12 adk; Arabidopsis thaliana ADK, At5g47840, ADK2, ADK1, At5g35170, At2g39270, AAK6, At3g01820; Bacillus subtilis subsp. subtilis str. 168 adk]; nucleoside-phosphate kinase (EC 2.7.4.4) [Homo sapiens AK1, AK4, AK9; Mus musculus Ak1, Ak4, Ak9]; guanylate kinase (EC 2.7.4.8) [Homo sapiens GUK1; Mus musculus Guk1; Saccharomyces cerevisiae S288C GUK1; Escherichia coli K-12 gmk; Arabidopsis thaliana GK-1, GK-2, GK3; Bacillus subtilis subsp. subtilis str. 168 gmk]; dTMP kinase (EC 2.7.4.9) [Homo sapiens DTYMK; Mus musculus Dtymk; Saccharomyces cerevisiae S288C CDC8; Escherichia coli K-12 tmk; Arabidopsis thaliana ZEU1; Bacillus subtilis subsp. subtilis str. 168 tmk]: ATP + thiamine phosphate = ADP + thiamine diphosphate
   note: natural substrates
   ids: KEGG R00617,R02094; MetaCyc DTMPKI-RXN,THI-P-KIN-RXN; SABIO-RK 1007,14622,91; BRENDA BR47844,BR48076
Gene names in square brackets are Swiss-Prot proteins with that EC number.

Pathway: thiamine diphosphate salvage II (MetaCyc pathway; reactions matched in BKMS-react)